The Golgi SNAP Receptor Complex, Member 1 (GOSR1) Family (TC 8.A.216)
============================================================

Transporter Classification Database family. Class 8: Accessory Factors Involved in Transport; subclass 8.A: Auxiliary transport proteins. 7 transport systems.

8.A.216.1.1  The Golgi SNAP receptor complex, member 1, GS28 or GOSR1, of 250 aas with one C-terminal TMS. It is involved in transport from the ER to the Golgi apparatus as well as in intra-Golgi transport. It belongs to a super-family of proteins called t-SNAREs or soluble NSF (N-ethylmaleimide-sensitive factor) attachment protein receptor. It may play a protective role against hydrogen peroxide induced cytotoxicity under glutathione depleted conditions in neuronal cells by regulating the intracellular ROS levels via inhibition of p38 MAPK (MAPK11, MAPK12, MAPK13 and MAPK14). It participates in docking and fusion stage of ER to cis-Golgi transport and plays important physiological roles in VLDL-transport vesicle-Golgi fusion and thus in VLDL delivery to the hepatic cis-Golgi. GS28 protects against neuronal cell death mediated in response to hydrogen peroxide (Lee et al. 2011).
Example: GS28 of Homo sapiens
Protein: GOSR1 (O95249) - Golgi SNAP receptor complex member 1 - Homo sapiens (Human) - 1 TMS - Golgi apparatus membrane / Single-pass type IV membrane protein

8.A.216.1.2  Uncharacterized protein, BB560_004092, of 209 aas and 1 C-terminal TMS.
Example: UP of Smittium megazygosporum
Protein: PVV01489.1 - hypothetical protein BB560_004092 - Smittium megazygosporum - 1 TMS

8.A.216.1.3  v-SNARE protein of 220 aas and 1 C-terminal TMS
Example: v-SNARE protein of Blastocystis sp.
Protein: OAO14106.1 - v-SNARE protein - Blastocystis sp. ATCC 50177/Nand II - 1 TMS

8.A.216.1.4  Golgi SNARE protein-like protein of 277 aas and 1 C-terminal TMS.
Example: Snare protein of Leishmania braziliensis
Protein: XP_001569045.1 - golgi SNARE protein-like protein - Leishmania braziliensis MHOM/BR/75/M2904 - 1 TMS

8.A.216.1.5  Protein transport protein bos1 of 240 aas and 1 C-terminal TM
Example: Bos1 of Chytriomyces hyalinus
Protein: KAJ3260049.1 - protein transport protein bos1 - Chytriomyces hyalinus - 1 TMS

8.A.216.1.6  Uncharacterized protein of 415 aas and possibly two TMSs at residues 140 - 170 and 360 - 390. It may be duplicated, but the C-terminal domain show the greatest sequence similarities with other members of this family.
Example: UP of Smallanthus sonchifolius
Protein: KAI3716713.1 - hypothetical protein L1987_67781 - Smallanthus sonchifolius

8.A.216.1.7  Gos1 of 223 aas with 1 C-terminal TMS. It is a Golgi SNAP receptor, complex member 1, and an anchor for type IV membrane proteins. It is a membrane phosphoprotein involved in ER to Golgi transport as part of the Golgi apparatus and plays a role in protein transport within the golgi. It interacts with SED5, YKT6 AND SFT1 (Dederer and Lemberg 2021). Ric1p and the Ypt6p GTPase function in a common pathway required for localization of trans-Golgi network membrane proteins (Gillingham et al. 2002; Siniossoglou and Pelham 2001).
Example: Gos1 of Saccharomyces cerevisiae
Substrates: protein
Protein: GOS1 (P38736) - Golgi SNAP receptor complex member 1 - Saccharomyces cerevisiae (strain ATCC 204508 / S288c) (Baker's yeast) - 1 TMS - Golgi apparatus membrane / Single-pass type IV membrane protein